EC 3.1.1.65: L-rhamnono-1,4-lactonase (BRENDA)
BRENDA pathways: degradation of hexoses
KEGG pathways: Fructose and mannose metabolism; Microbial metabolism in diverse environments
MetaCyc pathways: L-rhamnose degradation II; L-rhamnose degradation III

Protein in Scheffersomyces stipitis: yeast, NRC 5568 and mutant PR1 [Twerdochlib 1994]; LRA2 (A3LZU8) [Watanabe 2008]
Natural substrates and products in Scheffersomyces stipitis: L-rhamnono-1,4-lactone + H2O <=> L-rhamnonate (oxidative pathway of L-rhamnose) [Twerdochlib 1994]; L-rhamnono-1,4-lactone + H2O -> L-rhamnonate [Watanabe 2008]
Substrates and products in Scheffersomyces stipitis: L-rhamnonate <=> 2-dehydro-3-deoxy-L-rhamnonate + H2O (L-rhamnonate dehydratase reaction) [Twerdochlib 1994]; L-rhamnono-1,4-lactone + H2O <=> L-rhamnonate [Twerdochlib 1994]
Specific activity in Scheffersomyces stipitis: 0.5 µmol/min/mg (L-rhamnonate dehydratase activity) [Twerdochlib 1994]
Cloning in Scheffersomyces stipitis: overexpression in Escherichia coli DH5 alpha as His6-tagged enzyme [Watanabe 2008]
Purification in Scheffersomyces stipitis: nickel-nitrilotriacetic acid superflow column [Watanabe 2008]
Names used in Scheffersomyces stipitis: L-rhamnono-gamma-lactonase [Watanabe 2008]; LRA2 [Watanabe 2008]

Protein in Pullularia pullulans: yeastlike fungus, synonym Aureobasidium pullulans [Rigo 1985]
Natural substrates and products in Pullularia pullulans: L-rhamnono-1,4-lactone + H2O <=> L-rhamnonate [Rigo 1985]
Specific activity in Pullularia pullulans: 0.0013 µmol/min/mg (D-glucose as carbon source) [Rigo 1985]; 0.0017 µmol/min/mg (L-fucose as carbon source) [Rigo 1985]; 0.005 µmol/min/mg (glycerol as carbon source) [Rigo 1985]; 0.17 µmol/min/mg (L-rhamnose as carbon source) [Rigo 1985]

Protein in Azotobacter vinelandii: studied in [Watanabe 2008]
Natural substrates and products in Azotobacter vinelandii: L-rhamnono-1,4-lactone + H2O -> L-rhamnonate [Watanabe 2008]
Cloning in Azotobacter vinelandii: overexpression in Escherichia coli DH5 alpha as His6-tagged enzyme [Watanabe 2008]
Purification in Azotobacter vinelandii: nickel-nitrilotriacetic acid superflow column [Watanabe 2008]
Names used in Azotobacter vinelandii: L-rhamnono-gamma-lactonase [Watanabe 2008]; LRA2 [Watanabe 2008]

Protein in Schwanniomyces polymorphus: 1747 [Twerdochlib 1994]
Natural substrates and products in Schwanniomyces polymorphus: L-rhamnono-1,4-lactone + H2O <=> L-rhamnonate (oxidative pathway of L-rhamnose) [Twerdochlib 1994]
Substrates and products in Schwanniomyces polymorphus: L-rhamnono-1,4-lactone + H2O <=> L-rhamnonate [Twerdochlib 1994]
Specific activity in Schwanniomyces polymorphus: 0.43 µmol/min/mg (L-rhamnono-gamma-lactonase activity) [Twerdochlib 1994]; 0.51 µmol/min/mg (L-rhamnonate dehydratase activity) [Twerdochlib 1994]

Protein in Debaryomyces hansenii: studied in [Watanabe 2008]
Natural substrates and products in Debaryomyces hansenii: L-rhamnono-1,4-lactone + H2O -> L-rhamnonate [Watanabe 2008]
Cloning in Debaryomyces hansenii: overexpression in Escherichia coli DH5 alpha as His6-tagged enzyme [Watanabe 2008]
Purification in Debaryomyces hansenii: nickel-nitrilotriacetic acid superflow column [Watanabe 2008]
Names used in Debaryomyces hansenii: L-rhamnono-gamma-lactonase [Watanabe 2008]

Protein in Sphingomonas sp.: studied in [Watanabe 2009]
Natural substrates and products in Sphingomonas sp.: L-rhamnono-1,4-lactone + H2O -> L-rhamnonate (alternative L-rhamnose pathway) [Watanabe 2009]
Names used in Sphingomonas sp.: L-rhamnono-gamma-lactonase [Watanabe 2009]; LRA2 [Watanabe 2009]

Protein in Schwanniomyces polymorphus 1747: 1747 [Twerdochlib 1994]
Natural substrates and products in Schwanniomyces polymorphus 1747: L-rhamnono-1,4-lactone + H2O <=> L-rhamnonate (oxidative pathway of L-rhamnose) [Twerdochlib 1994]
Substrates and products in Schwanniomyces polymorphus 1747: L-rhamnono-1,4-lactone + H2O <=> L-rhamnonate [Twerdochlib 1994]

Natural substrates and products in Scheffersomyces stipitis NRC 5568: L-rhamnono-1,4-lactone + H2O <=> L-rhamnonate (oxidative pathway of L-rhamnose) [Twerdochlib 1994]
Substrates and products in Scheffersomyces stipitis NRC 5568: L-rhamnonate <=> 2-dehydro-3-deoxy-L-rhamnonate + H2O (L-rhamnonate dehydratase reaction) [Twerdochlib 1994]; L-rhamnono-1,4-lactone + H2O <=> L-rhamnonate [Twerdochlib 1994]

Protein in Azotobacter vinelandii NBRC 102612 / Debaryomyces hansenii NBRC0083: studied in [Watanabe 2008]
Natural substrates and products in Azotobacter vinelandii NBRC 102612 / Debaryomyces hansenii NBRC0083: L-rhamnono-1,4-lactone + H2O -> L-rhamnonate [Watanabe 2008]

Natural substrates and products in Sphingomonas sp. NBRC 101715: L-rhamnono-1,4-lactone + H2O -> L-rhamnonate (alternative L-rhamnose pathway) [Watanabe 2009]

References:
[Twerdochlib 1994] Twerdochlib, A.L.; Pedrosa, F.O.; Funayama, S.; Rigo, L.U. L-Rhamnose metabolism in Pichia stipitis and Debaryomyces polymorphus (1994), Can. J. Microbiol., 40, 896-902.
[Rigo 1985] Rigo, L.U.; Marechal, L.R.; Vieira, M.M.; Veiga, L.A. Oxidative pathway for L-rhamnose degradation in Pullularia pullulans (1985), Can. J. Microbiol., 31, 817-822.
[Watanabe 2008] Watanabe, S.; Saimura, M.; Makino, K. Eukaryotic and bacterial gene clusters related to an alternative pathway of non-phosphorylated L-rhamnose metabolism (2008), J. Biol. Chem., 283, 20372-20382.
[Watanabe 2009] Watanabe, S.; Makino, K. Novel modified version of nonphosphorylated sugar metabolism-an alternative L-rhamnose pathway of Sphingomonas sp (2009), FEBS J., 276, 1554-1567.